Data on one enzyme class from the literature (BRENDA) (part 13 of 13)
Reaction: Endohydrolysis of RNA in RNA/DNA hybrids. Three different cleavage modes: 1. sequence-specific internal cleavage of RNA. Human immunodeficiency virus type 1 and Moloney murine leukemia virus enzymes prefer to cleave the RNA strand one nucleotide away from the RNA-DNA junction. 2. RNA 5'-end directed cleavage 13-19 nucleotides from the RNA end. 3. DNA 3'-end directed cleavage 15-20 nucleotides away from the primer terminus.

Organism:
- HIV-1; Human immunodeficiency virus 1 [Rausch 2002, Di Grandi 2010, Kankanala 2017, Boso 2015, Ngcapu 2017]
- Human immunodeficiency virus type 1 subtype C [Ngcapu 2017]
- retrotransposon Ty3, gypsy-group; Saccharomyces cerevisiae [Lener 2002]

pH Optimum:
- 8 assay at; Human immunodeficiency virus 1 [Rausch 2002]

IC50 (mM):
- 0.00004 pH and temperature not specified in the publication Human immunodeficiency virus 1 5-(4-chlorophenyl)-3-hydroxythieno[2,3-d]pyrimidine-2,4(1H,3H)-dione 0.000043 pH and temperature not specified in the publication Human immunodeficiency virus 1 6-benzyl-3-hydroxythieno[2,3-d]pyrimidine-2,4(1H,3H)-dione 0.00007 pH and temperature not specified in the publication Human immunodeficiency virus 1 6-(4-chlorophenyl)-3-hydroxythieno[3,2-d]pyrimidine-2,4(1H,3H)-dione 0.000084 pH and temperature not specified in the publication Human immunodeficiency virus 1 3-hydroxy-6-phenylthieno[2,3-d]pyrimidine-2,4(1H,3H)-dione 0.0001 pH and temperature not specified in the publication Human immunodeficiency virus 1 3-hydroxy-1,5,6,7-tetrahydro-2H-cyclopenta[4,5]thieno[2,3-d]pyrimidine-2,4(3H)-dione 0.0001 pH and temperature not specified in the publication Human immunodeficiency virus 1 3-hydroxy-5,6,7,8-tetrahydrobenzo[4,5]thieno[2,3-d]pyrimidine-2,4(1H,3H)-dione 0.0001 pH and temperature not specified in the publication Human immunodeficiency virus 1 3-hydroxy-5,6-dimethylthieno[2,3-d]pyrimidine-2,4(1H,3H)-dione 0.0001 pH and temperature not specified in the publication Human immunodeficiency virus 1 3-hydroxy-5-methyl-2,4-dioxo-1,2,3,4-tetrahydrothieno[2,3-d]pyrimidine-6-carboxylic acid 0.0001 pH and temperature not specified in the publication Human immunodeficiency virus 1 3-hydroxy-5-methylthieno[2,3-d]pyrimidine-2,4(1H,3H)-dione 0.0001 pH and temperature not specified in the publication Human immunodeficiency virus 1 3-hydroxy-5-phenylthieno[2,3-d]pyrimidine-2,4(1H,3H)-dione 0.0001 pH and temperature not specified in the publication Human immunodeficiency virus 1 3-hydroxy-6-phenylthieno [3,2-d]pyrimidine-2,4(1H,3H)-dione 0.0001 pH and temperature not specified in the publication Human immunodeficiency virus 1 7-benzyl-3-hydroxy-5,6,7,8-tetrahydropyrido[4',3':4,5]thieno[2,3-d]pyrimidine-2,4(1H,3H)-dione hydrochloride 0.0002 pH and temperature not specified in the publication Human immunodeficiency virus 1 3-hydroxy-7-phenylquinazoline-2,4(1H,3H)-dione 0.0002 pH and temperature not specified in the publication Human immunodeficiency virus 1 3-hydroxythieno[2,3-d]pyrimidine-2,4(1H,3H)-dione 0.0002 pH and temperature not specified in the publication Human immunodeficiency virus 1 6-(4-fluorophenyl)-3-hydroxythieno[3,2-d]pyrimidine-2,4(1H,3H)-dione 0.0002 pH and temperature not specified in the publication Human immunodeficiency virus 1 7-(4-chlorophenyl)-3-hydroxyquinazoline-2,4(1H,3H)-dione 0.0002 pH and temperature not specified in the publication Human immunodeficiency virus 1 7-ethyl-3-hydroxy-5,6,7,8-tetrahydropyrido[4',3':4,5]thieno[2,3-d]pyrimidine-2,4(1H,3H)-dione hydrochloride 0.0003 pH and temperature not specified in the publication Human immunodeficiency virus 1 3-hydroxy-5,6,7,8-tetrahydropyrido[4',3':4,5]thieno[2,3-d]pyrimidine-2,4(1H,3H)-dione hydrobromide 0.00033 pH and temperature not specified in the publication Human immunodeficiency virus 1 7-benzyl-3-hydroxyhexahydropyrido[3,4-d]pyrimidine-2,4(1H,3H)-dione hydrochloride 0.0013 pH and temperature not specified in the publication Human immunodeficiency virus 1 2-hydroxy-6-phenylisoquinoline-1,3(2H,4H)-dione; Human immunodeficiency virus 1 [Kankanala 2017]
- 0.0002 pH 8.0, 25°C Human immunodeficiency virus 1 4-([[4-benzyl-5-(thiophen-2-yl)-4H-1,2,4-triazol-3-yl]sulfanyl]methyl)pyridine 0.00021 pH 8.0, 25°C Human immunodeficiency virus 1 4-benzyl-3-(benzylsulfanyl)-5-(thiophen-2-yl)-4H-1,2,4-triazole 0.00021 pH not specified in the publication, temperature not specified in the publication Human immunodeficiency virus 1 4-benzyl-3-(benzylsulfanyl)-5-(thiophen-2-yl)-4H-1,2,4-triazole 0.001 pH 8.0, 25°C Human immunodeficiency virus 1 4-benzyl-3-(benzylsulfanyl)-5-phenyl-4H-1,2,4-triazole 0.001 pH 8.0, 25°C Human immunodeficiency virus 1 4-benzyl-3-[(4-chlorobenzyl)sulfanyl]-5-(thiophen-2-yl)-4H-1,2,4-triazole 0.001 pH 8.0, 25°C Human immunodeficiency virus 1 4-benzyl-3-[(4-methoxybenzyl)sulfanyl]-5-phenyl-4H-1,2,4-triazole 0.001 pH not specified in the publication, temperature not specified in the publication Human immunodeficiency virus 1 4-benzyl-3-(benzylsulfanyl)-5-phenyl-4H-1,2,4-triazole 0.001 pH not specified in the publication, temperature not specified in the publication Human immunodeficiency virus 1 4-benzyl-3-[(4-chlorobenzyl)sulfanyl]-5-(thiophen-2-yl)-4H-1,2,4-triazole 0.001 pH not specified in the publication, temperature not specified in the publication Human immunodeficiency virus 1 4-benzyl-3-[(4-methoxybenzyl)sulfanyl]-5-(thiophen-2-yl)-4H-1,2,4-triazole 0.0012 pH 8.0, 25°C Human immunodeficiency virus 1 4-benzyl-3-(benzylsulfanyl)-5-(furan-2-yl)-4H-1,2,4-triazole 0.0012 pH not specified in the publication, temperature not specified in the publication Human immunodeficiency virus 1 4-benzyl-3-(benzylsulfanyl)-5-(furan-2-yl)-4H-1,2,4-triazole 0.0017 pH 8.0, 25°C Human immunodeficiency virus 1 2-[4-benzyl-5-(benzylsulfanyl)-4H-1,2,4-triazol-3-yl]pyridine 0.0017 pH not specified in the publication, temperature not specified in the publication Human immunodeficiency virus 1 2-[4-benzyl-5-(benzylsulfanyl)-4H-1,2,4-triazol-3-yl]pyridine 0.0019 pH 8.0, 25°C Human immunodeficiency virus 1 2-[(2,4-dimethylphenyl)amino]-2-oxoethyl dibenzylcarbamodithioate 0.0019 pH not specified in the publication, temperature not specified in the publication Human immunodeficiency virus 1 2-[(2,4-dimethylphenyl)amino]-2-oxoethyl dibenzylcarbamodithioate 0.0026 pH not specified in the publication, temperature not specified in the publication Human immunodeficiency virus 1 2-[4-benzyl-5-[(pyridin-4-ylmethyl)sulfanyl]-4H-1,2,4-triazol-3-yl]pyridine 0.0028 pH not specified in the publication, temperature not specified in the publication Human immunodeficiency virus 1 4-benzyl-3-[(4-chlorobenzyl)sulfanyl]-5-(furan-2-yl)-4H-1,2,4-triazole 0.0033 pH 8.0, 25°C Human immunodeficiency virus 1 2-[(2,3,4-trichlorophenyl)amino]-2-oxoethyl dibenzylcarbamodithioate 0.0033 pH not specified in the publication, temperature not specified in the publication Human immunodeficiency virus 1 2-oxo-2-[(2,3,4-trichlorophenyl)amino]ethyl dibenzylcarbamodithioate 0.0038 pH not specified in the publication, temperature not specified in the publication Human immunodeficiency virus 1 4-benzyl-3-(furan-2-yl)-5-[(4-methoxybenzyl)sulfanyl]-4H-1,2,4-triazole 0.004 pH not specified in the publication, temperature not specified in the publication Human immunodeficiency virus 1 4-([[4-benzyl-5-(furan-2-yl)-4H-1,2,4-triazol-3-yl]sulfanyl]methyl)pyridine 0.0047 pH not specified in the publication, temperature not specified in the publication Human immunodeficiency virus 1 2-[(3-cyanophenyl)amino]-2-oxoethyl dibenzylcarbamodithioate 0.0047 pH not specified in the publication, temperature not specified in the publication Human immunodeficiency virus 1 3-(furan-2-yl)-4-phenyl-5-[[4-(trifluoromethyl)benzyl]sulfanyl]-4H-1,2,4-triazole 0.0058 pH not specified in the publication, temperature not specified in the publication Human immunodeficiency virus 1 2-[(2,4-dichlorophenyl)amino]-2-oxoethyl dibenzylcarbamodithioate 0.0059 pH not specified in the publication, temperature not specified in the publication Human immunodeficiency virus 1 4-benzyl-3-[(4-methoxybenzyl)sulfanyl]-5-(thiophen-2-yl)-4H-1,2,4-triazole 0.006 pH not specified in the publication, temperature not specified in the publication Human immunodeficiency virus 1 4-benzyl-3-[(4-chlorobenzyl)sulfanyl]-5-phenyl-4H-1,2,4-triazole 0.0065 pH not specified in the publication, temperature not specified in the publication Human immunodeficiency virus 1 3-(furan-2-yl)-4-(4-methoxybenzyl)-5-[[4-(trifluoromethyl)benzyl]sulfanyl]-4H-1,2,4-triazole 0.0083 pH not specified in the publication, temperature not specified in the publication Human immunodeficiency virus 1 2-[(2-methoxy-5-methylphenyl)amino]-2-oxoethyl benzyl(phenyl)carbamodithioate 0.0114 pH not specified in the publication, temperature not specified in the publication Human immunodeficiency virus 1 2-[(3-cyanophenyl)amino]-2-oxoethyl benzyl(phenyl)carbamodithioate 0.0266 pH not specified in the publication, temperature not specified in the publication Human immunodeficiency virus 1 2-oxo-2-[(2,3,4-trichlorophenyl)amino]ethyl benzyl(phenyl)carbamodithioate 0.2 pH not specified in the publication, temperature not specified in the publication Human immunodeficiency virus 1 4-([[4-benzyl-5-(thiophen-2-yl)-4H-1,2,4-triazol-3-yl]sulfanyl]methyl)pyridine; Human immunodeficiency virus 1 [Di Grandi 2010]

Enzyme: EC 3.1.26.13: retroviral ribonuclease H.
Names used:
- HIV reverse transcriptase ribonuclease H; Human immunodeficiency virus 1 [Murelli 2016]
- HIV reverse transcriptase-associated RNase H; Human immunodeficiency virus 1 [Kankanala 2017, Wang 2018a, Wang 2018b, Tang 2019, Tang 2016]
- HIV RNase H; Human immunodeficiency virus 1 [Kankanala 2017, Wang 2018a, Tang 2019, Tang 2016]
- HIV RT RNaseH; Human immunodeficiency virus 1 [Murelli 2016]
- HIV RT-associated RNase H; Human immunodeficiency virus type 1 group M subtype B, Human immunodeficiency virus 1 [Corona 2016, Kankanala 2017, Wang 2018a, Wang 2018b, Tang 2019, Tang 2016]
- HIV-1 reverse transcriptase; Human immunodeficiency virus 1 [Sarafianos 2001]
- HIV-1 reverse transcriptase ribonuclease H; Human immunodeficiency virus 1 [Li 2016]
- HIV-1 reverse transcriptase RNase H; Human immunodeficiency virus 1 [Li 2016, Zheng 2016]
- HIV-1 RH; Human immunodeficiency virus type 1 group M subtype B [Boyer 2018]
- HIV-1 ribonuclease H; Human immunodeficiency virus type 1 group M subtype B [Corona 2016]
- HIV-1 ribonuclease H domain; Human immunodeficiency virus type 1 group M subtype B [Oda 2019]
- HIV-1 RNase H; Human immunodeficiency virus 1, Human immunodeficiency virus type 1 group M subtype B [Boso 2015, Boyer 2018]
- HIV-1 RT-associated RNase H; Human immunodeficiency virus 1 [Beilhartz 2010]
- human immunodeficiency virus reverse transcriptase; Human immunodeficiency virus 1 [Rausch 2002]
- human immunodeficiency virus reverse transcriptase-associated ribonuclease H; Human immunodeficiency virus 1 [Chung 2011]
- human immunodeficiency virus reverse transcriptase-associated RNase H; Human immunodeficiency virus 1 [Kankanala 2017, Wang 2018a, Wang 2018b, Tang 2019, Tang 2016]
- human immunodeficiency virus RT-associated RNase H; Human immunodeficiency virus 1 [Kankanala 2017, Wang 2018a, Wang 2018b, Tang 2019, Tang 2016]
- M-MuLV RT RNase H; Moloney murine leukemia virus [Radzvilavicius 2012]
- reverse transcriptase; Human immunodeficiency virus 1 [Beilhartz 2014, Himmel 2014]
- reverse transcriptase (also shows ribonuclease H activity); Human immunodeficiency virus 1 [Beilhartz 2014]
- reverse transcriptase (bifunctional enzyme with DNA polymerase and ribonuclease H activities); Human immunodeficiency virus 1 [Velthuisen 2014]
- reverse transcriptase (has also RNase H activity); Human immunodeficiency virus 1 [Muchiri 2013]
- reverse transcriptase (shows also RNase H activity); Human immunodeficiency virus 1 [Corona 2013]
- reverse transcriptase (the large subunit of reverse transcriptase contains separated DNA polymerase and RNase H domains at its N- and C-terminal regions, respectively); Human immunodeficiency virus 1 [Alvarez 2013]
- reverse transcriptase (the multifunctional enzyme contains a ribonuclease H domain); Human immunodeficiency virus 1 [Zheng 2014]
- reverse transcriptase (the multifunctional enzyme has RNA and DNA dependent polymerase activity, along with ribonuclease H activity); Human immunodeficiency virus 1 [Ilina 2012]
- reverse transcriptase-associated ribonuclease H; Human immunodeficiency virus 1, Human immunodeficiency virus type 1 group M subtype B [Himmel 2014, Corona 2016]
- reverse transcriptase-associated RNase H; Human immunodeficiency virus type 1 group M subtype B [Corona 2016]
- reverse-transcriptase-associated ribonuclease H; Human immunodeficiency virus 1 [Yang 2018]
- ribonuclease H; Human immunodeficiency virus 1, Human Immunodeficiency Virus, Human immunodeficiency virus 2 [Di Grandi 2010, Billamboz 2011a, Esposito 2011, Chung 2011, Beilhartz 2010, Sarafianos 2001, Broecker 2012, Muchiri 2013, Ilina 2012, Velthuisen 2014, Corona 2013, Beilhartz 2014, Costi 2014, Zheng 2012, Alvarez 2013, Zheng 2014, Das 2014, Moelling 2017, Permanasari 2015, Ngoutane Mfopa 2018, Zheng 2016, Slack 2015, Herzig 2015]
- ribonuclease H domain in HIV-1 reverse transcriptase; Human immunodeficiency virus 1 [Slack 2015]
- RNase H; Human immunodeficiency virus 1, Moloney murine leukemia virus, Human Immunodeficiency Virus, Human immunodeficiency virus 2, Human immunodeficiency virus type 1 group M subtype B, Human immunodeficiency virus type 1 group O subtype B [Rausch 2002, Brehm 2008, Gabbara 1999, Di Grandi 2010, Mizuno 2010, Xu 2010, Farias 2011, Yanagita 2011, Kumar 2010, Billamboz 2011a, Esposito 2011, Biondi 2010, Billamboz 2011b, Chung 2011, Su 2010, Wang 2010, Lu 2010, Delviks-Frankenberry 2010, Singh 2010, Beilhartz 2010, Sarafianos 2001, Broecker 2012, Corona 2014, Muchiri 2013, Ilina 2012]
- RNase H; further papers [Velthuisen 2014, Corona 2013, Beilhartz 2014, Costi 2014, Himmel 2014, Zheng 2012, Alvarez 2013, Zheng 2014, Das 2014, Moelling 2017, Luczkowiak 2018, Boyer 2018, Permanasari 2015, Ngoutane Mfopa 2018, Figiel 2017, Yang 2018, Herzig 2015]
- RNase H activity of HIV-1 reverse transcriptase; Human immunodeficiency virus 1 [Figiel 2017]
- RNase H domain of HIV-1 reverse transcriptase; Human immunodeficiency virus 1 [Permanasari 2015]
- RNase H Human immunodeficiency virus type 1 subtype C RNase H of HIV-1 subtype C Human immunodeficiency virus type 1 subtype C [Ngcapu 2017]
- RNaseH; Human immunodeficiency virus 1 [Murelli 2016, Zheng 2016]
- RNH; Human immunodeficiency virus type 1 group M subtype B [Oda 2019]
- RNHHIV; Human immunodeficiency virus 1 [Permanasari 2015]
- RT RNase H; Human immunodeficiency virus 1 [Kankanala 2017, Wang 2018a, Wang 2018b, Tang 2019, Tang 2016]
- RT RNase H (reverse transcriptase contains a C-terminal ribonuclease H domain on its p66 subunit); Human immunodeficiency virus 1 [Zheng 2012]
- RT-RNase H; Moloney murine leukemia virus, Human Immunodeficiency Virus [Furfine 1991]

References:
[Rausch 2002] Rausch, J.W.; Lener, D.; Miller, J.T.; Julias, J.G.; Hughes, S.H.; Le Grice, S.F.J. Altering the RNase H primer grip of human immunodeficiency virus reverse transcriptase modifies cleavage specificity (2002), Biochemistry, 41, 4856-4865.
[Lener 2002] Lener, D.; Budihas, S.R.; Le Grice, S.F.J. Mutating conserved residues in the ribonuclease H domain of Ty3 reverse transcriptase affects specialized cleavage events (2002), J. Biol. Chem., 277, 26486-26495.
[Brehm 2008] Brehm, J.H.; Mellors, J.W.; Sluis-Cremer, N. Mechanism by which a glutamine to leucine substitution at residue 509 in the ribonuclease H domain of HIV-1 reverse transcriptase confers zidovudine resistance (2008), Biochemistry, 47, 14020-14027.
[Furfine 1991] Furfine, E.S.; Reardon, J.E. Human immunodeficiency virus reverse transcriptase ribonuclease H: specificity of tRNA(Lys3)-primer excision (1991), Biochemistry, 30, 7041-7046.
[Gabbara 1999] Gabbara, S.; Davis, W.R.; Hupe, L.; Hupe, D.; Peliska, J.A. Inhibitors of DNA strand transfer reactions catalyzed by HIV-1 reverse transcriptase (1999), Biochemistry, 38, 13070-13076.
[Di Grandi 2010] Di Grandi, M.; Olson, M.; Prashad, A.S.; Bebernitz, G.; Luckay, A.; Mullen, S.; Hu, Y.; Krishnamurthy, G.; Pitts, K.; OConnell, J. Small molecule inhibitors of HIV RT Ribonuclease H (2010), Bioorg. Med. Chem. Lett., 20, 398-402.
[Mizuno 2010] Mizuno, M.; Yasukawa, K.; Inouye, K. Insight into the mechanism of the stabilization of Moloney murine leukaemia virus reverse transcriptase by eliminating RNase H activity (2010), Biosci. Biotechnol. Biochem., 74, 440-442.
[Xu 2010] Xu, H.; Quan, Y.; Schader, S.; Oliveira, M.; Bar-Magen, T.; Wainberg, M. The M230L nonnucleoside reverse transcriptase inhibitor resistance mutation in HIV-1 reverse transcriptase impairs enzymatic function and viral replicative capacity (2010), Antimicrob. Agents Chemother., 54, 2401-2408.
[Farias 2011] Farias, R.V.; Vargas, D.A.; Castillo, A.E.; Valenzuela, B.; Cote, M.L.; Roth, M.J.; Leon, O. Expression of an Mg2+-dependent HIV-1 RNase H construct for drug screening (2011), Antimicrob. Agents Chemother., 55, 4735-4741.
[Yanagita 2011] Yanagita, H.; Urano, E.; Matsumoto, K.; Ichikawa, R.; Takaesu, Y.; Ogata, M.; Murakami, T.; Wu, H.; Chiba, J.; Komano, J.; Hoshino, T. Structural and biochemical study on the inhibitory activity of derivatives of 5-nitro-furan-2-carboxylic acid for RNase H function of HIV-1 reverse transcriptase (2011), Bioorg. Med. Chem., 19, 816-825.
[Kumar 2010] Kumar, A. Binding of dumbbell oligonucleotides to MoMuLV reverse transcriptase: inhibitory properties of RNase H activity (2010), E-J. Chem., 7, 701-708.
[Billamboz 2011a] Billamboz, M.; Bailly, F.; Lion, C.; Calmels, C.; Andreola, M.L.; Witvrouw, M.; Christ, F.; Debyser, Z.; De Luca, L.; Chimirri, A.; Cotelle, P. 2-hydroxyisoquinoline-1,3(2H,4H)-diones as inhibitors of HIV-1 integrase and reverse transcriptase RNase H domain: influence of the alkylation of position 4 (2011), Eur. J. Med. Chem., 46, 535-546.
[Esposito 2011] Esposito, F.; Kharlamova, T.; Distinto, S.; Zinzula, L.; Cheng, Y.C.; Dutschman, G.; Floris, G.; Markt, P.; Corona, A.; Tramontano, E. Alizarine derivatives as new dual inhibitors of the HIV-1 reverse transcriptase-associated DNA polymerase and RNase H activities effective also on the RNase H activity of non-nucleoside resistant reverse transcriptases (2011), FEBS J., 278, 1444-1457.
[Biondi 2010] Biondi, M.J.; Beilhartz, G.L.; McCormick, S.; Goette, M. N348I in HIV-1 reverse transcriptase can counteract the nevirapine-mediated bias toward RNase H cleavage during plus-strand initiation (2010), J. Biol. Chem., 285, 26966-26975.
[Billamboz 2011b] Billamboz, M.; Bailly, F.; Lion, C.; Touati, N.; Vezin, H.; Calmels, C.; Andreola, M.; Christ, F.; Debyser, Z.; Cotelle, P. Magnesium chelating 2-hydroxyisoquinoline-1,3(2H, 4H)-diones, as inhibitors of HIV-1 integrase and/or the HIV-1 reverse transcriptase ribonuclease H domain: Discovery of a novel selective inhibitor of the ribonuclease H function (2011), J. Med. Chem., 54, 1812-1824.
[Chung 2011] Chung, S.; Himmel, D.; Jiang, J.; Wojtak, K.; Bauman, J.; Rausch, J.; Wilson, J.; Beutler, J.; Thomas, C.; Arnold, E.; Le Grice, S. Synthesis, activity, and structural analysis of novel alpha-hydroxytropolone inhibitors of human immunodeficiency virus reverse transcriptase-associated ribonuclease H (2011), J. Med. Chem., 54, 4462-4473.
[Su 2010] Su, H.P.; Yan, Y.; Prasad, G.S.; Smith, R.F.; Daniels, C.L.; Abeywickrema, P.D.; Reid, J.C.; Loughran, H.M.; Kornienko, M.; Sharma, S.; Grobler, J.A.; Xu, B.; Sardana, V.; Allison, T.J.; Williams, P.D.; Darke, P.L.; Hazuda, D.J.; Munshi, S. Structural basis for the inhibition of RNase H activity of HIV-1 reverse transcriptase by RNase H active site-directed inhibitors (2010), J. Virol., 84, 7625-7633.
[Wang 2010] Wang, J.; Bambara, R.A.; Demeter, L.M.; Dykes, C. Reduced fitness in cell culture of HIV-1 with nonnucleoside reverse transcriptase inhibitor-resistant mutations correlates with relative levels of reverse transcriptase content and RNase H activity in virions (2010), J. Virol., 84, 9377-9389.
[Radzvilavicius 2012] Radzvilavicius, T.; Lagunavicius, A. Selective inactivation of M-MuLV RT RNase H activity by site-directed PEGylation: an improved ability to synthesize long cDNA molecules (2012), New Biotechnol., 29, 285-292.
[Lu 2010] Lu, M.; Ngo, W.; Mei, Y.; Munshi, V.; Burlein, C.; Loughran, M.; Williams, P.; Hazuda, D.; Miller, M.; Grobler, J.; Diamond, T.; Lai, M. Purification of untagged HIV-1 reverse transcriptase by affinity chromatography (2010), Protein Expr. Purif., 71, 231-239.
[Delviks-Frankenberry 2010] Delviks-Frankenberry, K.A.; Nikolenko, G.N.; Pathak, V.K. The connection between HIV drug resistance and RNase H (2010), Viruses, 2, 1476-1503.
[Singh 2010] Singh, K.; Marchand, B.; Kirby, K.; Michailidis, E.; Sarafianos, S. Structural aspects of drug resistance and inhibition of HIV-1 reverse transcriptase (2010), Viruses, 2, 606-638.
[Beilhartz 2010] Beilhartz, G.; Goette, M. HIV-1 ribonuclease H: structure, catalytic mechanism and inhibitors (2010), Viruses, 2, 900-926.
[Sarafianos 2001] Sarafianos, S.G.; Das, K.; Tantillo, C.; Clark, A.D., Jr.; Ding, J.; Whitcomb, J.M.; Boyer, P.L.; Hughes, S.H.; Arnold, E. Crystal structure of HIV-1 reverse transcriptase in complex with a polypurine tract RNA:DNA (2001), EMBO J., 20, 1449-1461.
[Broecker 2012] Broecker, F.; Andrae, K.; Moelling, K. Premature activation of the HIV RNase H drives the virus into suicide: a novel microbicide? (2012), AIDS Res. Hum. Retroviruses, 28, 1397-1403.
[Corona 2014] Corona, A.; Di Leva, F.S.; Thierry, S.; Pescatori, L.; Cuzzucoli Crucitti, G.; Subra, F.; Delelis, O.; Esposito, F.; Rigogliuso, G.; Costi, R.; Cosconati, S.; Novellino, E.; Di Santo, R.; Tramontano, E. Identification of highly conserved residues involved in inhibition of HIV-1 RNase H function by diketo acid derivatives (2014), Antimicrob. Agents Chemother., 58, 6101-6110.
[Muchiri 2013] Muchiri, J.M.; Li, D.; Dykes, C.; Bambara, R.A. Efavirenz stimulates HIV-1 reverse transcriptase RNase H activity by a mechanism involving increased substrate binding and secondary cleavage activity (2013), Biochemistry, 52, 4981-4990.
[Ilina 2012] Ilina, T.; Labarge, K.; Sarafianos, S.G.; Ishima, R.; Parniak, M.A. Inhibitors of HIV-1 reverse transcriptase-associated ribonuclease H activity (2012), Biology, 1, 521-541.
[Velthuisen 2014] Velthuisen, E.J.; Johns, B.A.; Gerondelis, P.; Chen, Y.; Li, M.; Mou, K.; Zhang, W.; Seal, J.W.; Hightower, K.E.; Miranda, S.R.; Brown, K.; Leesnitzer, L. Pyridopyrimidinone inhibitors of HIV-1 RNase H (2014), Eur. J. Med. Chem., 83, 609-616.
[Corona 2013] Corona, A.; Masaoka, T.; Tocco, G.; Tramontano, E.; Le Grice, S.F. Active site and allosteric inhibitors of the ribonuclease H activity of HIV reverse transcriptase (2013), Future Med. Chem., 5, 2127-2139.
[Beilhartz 2014] Beilhartz, G.L.; Ngure, M.; Johns, B.A.; DeAnda, F.; Gerondelis, P.; Goette, M. Inhibition of the ribonuclease H activity of HIV-1 reverse transcriptase by GSK5750 correlates with slow enzyme-inhibitor dissociation (2014), J. Biol. Chem., 289, 16270-16277.
[Costi 2014] Costi, R.; Metifiot, M.; Chung, S.; Cuzzucoli Crucitti, G.; Maddali, K.; Pescatori, L.; Messore, A.; Madia, V.N.; Pupo, G.; Scipione, L.; Tortorella, S.; Di Leva, F.S.; Cosconati, S.; Marinelli, L.; Novellino, E.; Le Grice, S.F.; Corona, A.; Pommier, Y.; Marchand, C.; Di Santo, R. Basic quinolinonyl diketo acid derivatives as inhibitors of HIV integrase and their activity against RNase H function of reverse transcriptase (2014), J. Med. Chem., 57, 3223-3234.
[Himmel 2014] Himmel, D.M.; Myshakina, N.S.; Ilina, T.; Van Ry, A.; Ho, W.C.; Parniak, M.A.; Arnold, E. Structure of a dihydroxycoumarin active-site inhibitor in complex with the RNase H domain of HIV-1 reverse transcriptase and structure-activity analysis of inhibitor analogs (2014), J. Mol. Biol., 426, 2617-2631.
[Zheng 2012] Zheng, X.; Mueller, G.A.; DeRose, E.F.; London, R.E. Metal and ligand binding to the HIV-RNase H active site are remotely monitored by Ile556 (2012), Nucleic Acids Res., 40, 10543-10553.
[Alvarez 2013] Alvarez, M.; Barrioluengo, V.; Afonso-Lehmann, R.N.; Menendez-Arias, L. Altered error specificity of RNase H-deficient HIV-1 reverse transcriptases during DNA-dependent DNA synthesis (2013), Nucleic Acids Res., 41, 4601-4612.
[Zheng 2014] Zheng, X.; Pedersen, L.C.; Gabel, S.A.; Mueller, G.A.; Cuneo, M.J.; DeRose, E.F.; Krahn, J.M.; London, R.E. Selective unfolding of one ribonuclease H domain of HIV reverse transcriptase is linked to homodimer formation (2014), Nucleic Acids Res., 42, 5361-5377.
[Das 2014] Das, K.; Martinez, S.E.; Bandwar, R.P.; Arnold, E. Structures of HIV-1 RT-RNA/DNA ternary complexes with dATP and nevirapine reveal conformational flexibility of RNA/DNA: insights into requirements for RNase H cleavage (2014), Nucleic Acids Res., 42, 8125-8137.
[Corona 2016] Corona, A.; Desantis, J.; Massari, S.; Distinto, S.; Masaoka, T.; Sabatini, S.; Esposito, F.; Manfroni, G.; Maccioni, E.; Cecchetti, V.; Pannecouque, C.; Le Grice, S.; Tramontano, E.; Tabarrini, O. Studies on cycloheptathiophene-3-carboxamide derivatives as allosteric HIV-1 ribonuclease H inhibitors (2016), ChemMedChem, 11, 1709-1720 .
[Kankanala 2017] Kankanala, J.; Kirby, K.A.; Huber, A.D.; Casey, M.C.; Wilson, D.J.; Sarafianos, S.G.; Wang, Z. Design, synthesis and biological evaluations of N-hydroxy thienopyrimidine-2,4-diones as inhibitors of HIV reverse transcriptase-associated RNase H (2017), Eur. J. Med. Chem., 141, 149-161 .
[Wang 2018a] Wang, L.; Tang, J.; Huber, A.D.; Casey, M.C.; Kirby, K.A.; Wilson, D.J.; Kankanala, J.; Xie, J.; Parniak, M.A.; Sarafianos, S.G.; Wang, Z. 6-Arylthio-3-hydroxypyrimidine-2,4-diones potently inhibited HIV reverse transcriptase-associated RNase H with antiviral activity (2018), Eur. J. Med. Chem., 156, 652-665 .
[Wang 2018b] Wang, L.; Tang, J.; Huber, A.D.; Casey, M.C.; Kirby, K.A.; Wilson, D.J.; Kankanala, J.; Parniak, M.A.; Sarafianos, S.G.; Wang, Z. 6-Biphenylmethyl-3-hydroxypyrimidine-2,4-diones potently and selectively inhibited HIV reverse transcriptase-associated RNase H (2018), Eur. J. Med. Chem., 156, 680-691 .
[Tang 2019] Tang, J.; Do, H.T.; Huber, A.D.; Casey, M.C.; Kirby, K.A.; Wilson, D.J.; Kankanala, J.; Parniak, M.A.; Sarafianos, S.G.; Wang, Z. Pharmacophore-based design of novel 3-hydroxypyrimidine-2,4-dione subtypes as inhibitors of HIV reverse transcriptase-associated RNase H tolerance of a nonflexible linker (2019), Eur. J. Med. Chem., 166, 390-399 .
[Moelling 2017] Moelling, K.; Broecker, F.; Russo, G.; Sunagawa, S. RNase H as gene modifier, driver of evolution and antiviral defense (2017), Front. Microbiol., 8, 1745 .
[Li 2016] Li, A.; Li, J.; Johnson, K.A. HIV-1 reverse transcriptase polymerase and RNase H (ribonuclease H) active sites work simultaneously and independently (2016), J. Biol. Chem., 291, 26566-26585 .
[Luczkowiak 2018] Luczkowiak, J.; Matamoros, T.; Menendez-Arias, L. Template-primer binding affinity and RNase H cleavage specificity contribute to the strand transfer efficiency of HIV-1 reverse transcriptase (2018), J. Biol. Chem., 293, 13351-13363 .
[Tang 2016] Tang, J.; Liu, F.; Nagy, E.; Miller, L.; Kirby, K.A.; Wilson, D.J.; Wu, B.; Sarafianos, S.G.; Parniak, M.A.; Wang, Z. 3-Hydroxypyrimidine-2,4-diones as selective active site inhibitors of HIV reverse transcriptase-associated RNase H design, synthesis, and biochemical evaluations (2016), J. Med. Chem., 59, 2648-2659 .
[Oda 2019] Oda, M.; Xi, Z.; Inaba, S.; Slack, R.; Ishima, R. Binding thermodynamics of metal ions to HIV-1 ribonuclease H domain (2019), J. Therm. Anal. Calorim., 135, 2647-2653 .
[Boso 2015] Boso, G.; Oervell, C.; Somia, N. The nature of the N-terminal amino acid residue of HIV-1 RNase H is critical for the stability of reverse transcriptase in viral particles (2015), J. Virol., 89, 1286-1297 .
[Boyer 2018] Boyer, P.L.; Smith, S.J.; Zhao, X.Z.; Das, K.; Gruber, K.; Arnold, E.; Burke, T.R.; Hughes, S.H. Developing and evaluating inhibitors against the RNase H active site of HIV-1 reverse transcriptase (2018), J. Virol., 92, e02203-17 .
[Murelli 2016] Murelli, R.P.; D'Erasmo, M.P.; Hirsch, D.R.; Meck, C.; Masaoka, T.; Wilson, J.A.; Zhang, B.; Pal, R.K.; Gallicchio, E.; Beutler, J.A.; Le Grice, S.F. Synthetic alpha-hydroxytropolones as inhibitors of HIV reverse transcriptase ribonuclease H activity (2016), MedChemComm, 7, 1783-1788 .
[Permanasari 2015] Permanasari, E.D.; Yasukawa, K.; Kanaya, S. Enzymatic activities of RNase H domains of HIV-1 reverse transcriptase with substrate binding domains of bacterial RNases H1 and H2 (2015), Mol. Biotechnol., 57, 526-538 .
[Ngoutane Mfopa 2018] Ngoutane Mfopa, A.; Corona, A.; Eloh, K.; Tramontano, E.; Frau, A.; Boyom, F.F.; Caboni, P.; Tocco, G. Uvaria angolensis as a promising source of inhibitors of HIV-1 RT-associated RNA-dependent DNA polymerase and RNase H functions (2018), Nat. Prod. Res., 32, 640-647 .
[Zheng 2016] Zheng, X.; Pedersen, L.C.; Gabel, S.A.; Mueller, G.A.; DeRose, E.F.; London, R.E. Unfolding the HIV-1 reverse transcriptase RNase H domain - how to lose a molecular tug-of-war (2016), Nucleic Acids Res., 44, 1776-1788 .
[Figiel 2017] Figiel, M.; Krepl, M.; Poznanski, J.; Golab, A.; Sponer, J.; Nowotny, M. Coordination between the polymerase and RNase H activity of HIV-1 reverse transcriptase (2017), Nucleic Acids Res., 45, 3341-3352 .
[Yang 2018] Yang, F.; Zheng, G.; Fu, T.; Li, X.; Tu, G.; Li, Y.H.; Yao, X.; Xue, W.; Zhu, F. Prediction of the binding mode and resistance profile for a dual-target pyrrolyl diketo acid scaffold against HIV-1 integrase and reverse-transcriptase-associated ribonuclease H (2018), Phys. Chem. Chem. Phys., 20, 23873-23884 .
[Slack 2015] Slack, R.L.; Spiriti, J.; Ahn, J.; Parniak, M.A.; Zuckerman, D.M.; Ishima, R. Structural integrity of the ribonuclease H domain in HIV-1 reverse transcriptase (2015), Proteins, 83, 1526-1538 .
[Herzig 2015] Herzig, E.; Hizi, A. The importance of glutamine 294 that affects the ribonuclease H activity of the reverse transcriptase of HIV-2 to viral replication (2015), Virology, 483, 13-20 .
[Ngcapu 2017] Ngcapu, S.; Theys, K.; Libin, P.; Marconi, V.C.; Sunpath, H.; Ndungu, T.; Gordon, M.L. Characterization of nucleoside reverse transcriptase inhibitor-associated mutations in the RNase H region of HIV-1 subtype C infected individuals (2017), Viruses, 9, 330-339 .